Pathway figure: Anti‐tumour effect of TNFA and IFNG alone and in combination
Paper: Anti‐cancer therapy with TNFα and IFNγ: A comprehensive review. Jing Shen, et al. Cell Prolif. 2018 Aug;51(4):e12441. PMC6528874, F1
Possible Homo sapiens genes, matched automatically to the figure's text: AN, IFNG, FAS, TCP1

Caption: The anti‐tumour effect of TNFα and IFNγ alone and in combination. The soluble homotrimeric TNFα released by metalloprotease bind to death receptor TNFR1 and immune system receptor TNFR2,which can activate 3 signalling cascades including NF‐κB, MAPK and death signalling. The tumour‐homing TNFα has significant anti‐tumour effect. NGR‐TNF can enhance TNFα delivery and immunotherapeutic effect without influencing the biological effect of TNFα in vivo. At the same time, it can also synergize with chemotherapeutic drug. Another peptide RGD can also recognize the tumour blood vessel and RGD‐TNFα has synergistic anti‐tumour effect with chemotherapeutic drug. Besides, TCP‐1/TNFα increased the absorption of drug and immune response in tumours. The 2 receptors IFNGR1/IFNGR2 of IFNγ can activate JAK‐STAT pathway to regulate cell apoptosis. Study indicated that IFNγ could reduce the mouse‐VEGF and promote monocytes/macrophages infiltrating and chemokine/cytokine secretion to inhibit tumour growth. IFNγ‐NGR could target IFNγ to tumour vessels. Combination of IFNγ‐NGR with IDO inhibitors could overcome resistance of IFNγ‐NGR caused by excessive stimulation of tryptophan catabolism. The pPB‐HSA‐IFNγ also successfully activated IFNγ‐signalling, inhibited the activation and migration of fibroblasts and hampered fibroblasts‐induced tube formation of endothelial cells. TNFα combined with IFNγ has been shown to have synergic anti‐tumour effect via various pathways. Lately, targeted delivery of TCP‐1/TNFα and TCP‐1/IFNγ to tumour blood vessel has been demonstrated to significantly inhibit orthotopic colorectal tumour growth without significant systematic toxicity
